type IV secretion system protein VirB3
KEGG ortholog K03198
Symbol: virB3, lvhB3

Pathways:
- Bacterial secretion system (map03070)

Functional classification:
- KEGG Orthology (KO) > Brite Hierarchies > Protein families: signaling and cellular processes > Secretion system
- Secretion system > Type IV secretion system > Conjugal DNA-protein transfer (VirB/D) protein

Cross-references:
- COG: COG3702
- TC: 3.A.7

References:
- Shirasu K et al. Characterization of the virB operon of an Agrobacterium tumefaciens Ti plasmid: nucleotide sequence and protein analysis. Mol Microbiol 4:1153-63 (1990) PMID:2233252
